RAC1 signaling pathway

Organism: Homo sapiens
Source: NCI-Nature Pathway Interaction Database rac1_pathway

Outcomes:
- actin filament polymerization: activators (+): PIP5K1A {active}
- positive regulation of NAD(P)H oxidase activity: activators (+): RAC1/GTP/NOX1/NOXA1/NOXO1
- positive regulation of NAD(P)H oxidase activity: activators (+): p47 Phox/p67 Phox/cytochrome b-245/RAC1/GTP
- regulation of cell cycle: activators (+): p38 alpha (MAPK14) {active}
- lamellipodium assembly: activators (+): Arp2/3 complex {active}
- lamellipodium assembly: activators (+): PAK1 {active, O-phospho-L-serine, O-phospho-L-threonine}
- positive regulation of NF-kappaB transcription factor activity: activators (+): RAC1/GTP {active, form 1}
- neuron projection development: activators (+): IQGAP3 {active}
- actin filament depolymerization: negative regulators: cofilin (CFL1) {inactive, phosphorylated residue}
- positive regulation of Wnt receptor signaling pathway: activators (+): beta catenin (CTNNB1) {active, O-phospho-L-serine at 191}

Steps (the source gives no order; links and order are inferred where one step's product is used by another):

Reaction 1: Transport with reaction
Equation: MAP3K11 {inactive} [perinuclear region of cytoplasm] -> MAP3K11 {active, O-phospho-L-threonine at 277, O-phospho-L-serine at 281} [plasma membrane]
Catalysed by: RAC1/GTP {active, form 1} [plasma membrane]
Where:
  RAC1/GTP {active, form 1} = complex of Rac1, GTP
PMID: 8910292
Next: step 2

Reaction 2
Equation: MEKK1 (MAP3K1) -> MEKK1 (MAP3K1) {active, O-phospho-L-threonine at 1400, O-phospho-L-threonine at 1412}
Catalysed by: MAP3K11 {active, O-phospho-L-threonine at 277, O-phospho-L-serine at 281} [plasma membrane]
PMID: 8910292, 7600582
Next: step 3, step 6

Reaction 3
Equation: MKK7 (MAP2K7) -> MKK7 (MAP2K7) {active}
Catalysed by: MEKK1 (MAP3K1) {active, O-phospho-L-threonine at 1400, O-phospho-L-threonine at 1412}
Activators (+): the process cellular response to amino acid starvation
PMID: 19822663
Next: step 4

Reaction 4
Equation: JNK2 (MAPK9) -> JNK2 (MAPK9) {active, O-phospho-L-threonine at 183, O4'-phospho-L-tyrosine at 185}
Catalysed by: MKK7 (MAP2K7) {active}
PMID: 19822663
Next: step 5

Reaction 5
Equation: ATF2 -> ATF2 {active, O-phospho-L-threonine at 69, O-phospho-L-threonine at 71} [nucleus]
Catalysed by: JNK2 (MAPK9) {active, O-phospho-L-threonine at 183, O4'-phospho-L-tyrosine at 185}
PMID: 19822663
Next: step 11

Reaction 6
Equation: MKK4 (MAP2K4) -> MKK4 (MAP2K4) {active, O-phospho-L-serine at 257, O-phospho-L-threonine at 261}
Catalysed by: MEKK1 (MAP3K1) {active, O-phospho-L-threonine at 1400, O-phospho-L-threonine at 1412}
PMID: 8910292, 7600582
Next: step 9

Reaction 7: Complex assembly
Equation: p130 CAS (BCAR1) + Crk -> p130 CAS/CRK
Catalysed by: RAC1/GTP {active, form 1} [plasma membrane]
Where:
  p130 CAS/CRK = complex of p130 CAS (BCAR1), Crk
PMID: 11432831
Next: step 8

Reaction 8
Equation: MKK4 (MAP2K4) -> MKK4 (MAP2K4) {active, O-phospho-L-serine at 257, O-phospho-L-threonine at 261}
Catalysed by: p130 CAS/CRK
PMID: 11432831
Next: step 9

Reaction 9
Equation: Jnk1 (MAPK8) -> Jnk1 (MAPK8) {active, O-phospho-L-threonine at 183, O4'-phospho-L-tyrosine at 185}
Catalysed by: MKK4 (MAP2K4) {active, O-phospho-L-serine at 257, O-phospho-L-threonine at 261}
PMID: 16440308, 8805275, 7600581, 7652575, 8910292, 7600582
Next: step 12, step 10

Reaction 10
Equation: ATF2 -> ATF2 {active, O-phospho-L-threonine at 69, O-phospho-L-threonine at 71} [nucleus]
Catalysed by: Jnk1 (MAPK8) {active, O-phospho-L-threonine at 183, O4'-phospho-L-tyrosine at 185}
PMID: 9317150
Next: step 11

Reaction 11
Inputs: ATF2 {active, O-phospho-L-threonine at 69, O-phospho-L-threonine at 71}
Takes place in: nucleus
PMID: 9317150, 19822663

Reaction 12
Equation: Jun -> Jun {active, O-phospho-L-serine at 63, O-phospho-L-serine at 73}
Catalysed by: Jnk1 (MAPK8) {active, O-phospho-L-threonine at 183, O4'-phospho-L-tyrosine at 185}
PMID: 7652575, 7600582

Reaction 13: Complex assembly
Equation: PAK1 (dimer) {inactive} -> 2 PAK1 {active, O-phospho-L-serine, O-phospho-L-threonine}
Catalysed by: RAC1/GTP {active, form 1} [plasma membrane]
Where:
  PAK1 (dimer) {inactive} = complex of 2 PAK1
PMID: 12453877, 12213441, 16837009, 12796474, 11804587, 8107774
Next: step 14, step 21, step 17, step 19, lamellipodium assembly

Reaction 14
Equation: p47 Phox/p67 Phox {form 2} -> p47 Phox/p67 Phox {form 1} [cytoplasm]
Catalysed by: PAK1 {active, O-phospho-L-serine, O-phospho-L-threonine}
Where:
  p47 Phox/p67 Phox {form 2} = complex of p67 Phox (NCF2), p47 Phox (NCF1)
  p47 Phox/p67 Phox {form 1} = complex of p67 Phox (NCF2), p47 Phox (NCF1) {O-phospho-L-serine at 303, O-phospho-L-serine at 304, O-phospho-L-serine at 328}
PMID: 16099876, 10559253, 18160398
Next: step 15

Reaction 15: Complex assembly
Equation: p47 Phox/p67 Phox {form 1} [cytoplasm] + cytochrome b-245 [integral to membrane] -> p47 Phox/p67 Phox/cytochrome b-245 [integral to membrane]
Where:
  cytochrome b-245 = complex of p91 Phox (CYBB), p22 Phox (CYBA)
  p47 Phox/p67 Phox/cytochrome b-245 = complex of p67 Phox (NCF2), p91 Phox (CYBB), p22 Phox (CYBA), p47 Phox (NCF1) {O-phospho-L-serine at 303, O-phospho-L-serine at 304, O-phospho-L-serine at 328}
PMID: 18160398
Next: step 16

Reaction 16: Complex assembly
Equation: RAC1/GTP {active, form 1} [plasma membrane] + p47 Phox/p67 Phox/cytochrome b-245 [integral to membrane] -> p47 Phox/p67 Phox/cytochrome b-245/RAC1/GTP [integral to membrane]
Where:
  p47 Phox/p67 Phox/cytochrome b-245/RAC1/GTP = complex of Rac1, p67 Phox (NCF2), p91 Phox (CYBB), p22 Phox (CYBA), GTP, p47 Phox (NCF1) {O-phospho-L-serine at 303, O-phospho-L-serine at 304, O-phospho-L-serine at 328}
PMID: 8305740, 15557278
Next: positive regulation of NAD(P)H oxidase activity

Reaction 17
Equation: LIMK1 -> LIMK1 {active, O-phospho-L-threonine at 508}
Catalysed by: PAK1 {active, O-phospho-L-serine, O-phospho-L-threonine}
PMID: 10559936, 17981134
Next: step 18

Reaction 18
Equation: cofilin (CFL1) -> cofilin (CFL1) {inactive, phosphorylated residue}
Catalysed by: LIMK1 {active, O-phospho-L-threonine at 508}
PMID: 10559936, 17981134
Next: actin filament depolymerization

Reaction 19
Equation: MKK3-MKK6 -> MKK3-MKK6-active (MAP2K3) {active}
Catalysed by: PAK1 {active, O-phospho-L-serine, O-phospho-L-threonine}
Where:
  MKK3-MKK6 = any of MKK3 (MAP2K3), MKK6 (MAP2K6)
  MKK3-MKK6-active (MAP2K3) {active} = any of MKK3 (MAP2K3) {O-phospho-L-serine at 218, O-phospho-L-threonine at 222}, MKK6 (MAP2K6) {O-phospho-L-serine at 207, O-phospho-L-threonine at 211}
PMID: 15677464, 11309380, 7592586, 11304531, 14970210
Next: step 20

Reaction 20
Equation: p38 alpha (MAPK14) -> p38 alpha (MAPK14) {active}
Catalysed by: MKK3-MKK6-active (MAP2K3) {active}
PMID: 11060298
Next: regulation of cell cycle

Reaction 21: Complex assembly
Equation: RHOGDI/RAC1/GDP {inactive} -> RAC1/GDP {inactive, form 1} + RHOGDI (ARHGDIA) {O-phospho-L-serine at 101, O-phospho-L-serine at 174}
Catalysed by: PAK1 {active, O-phospho-L-serine, O-phospho-L-threonine}
Where:
  RHOGDI/RAC1/GDP {inactive} = complex of Rac1, RHOGDI (ARHGDIA), GDP
  RAC1/GDP {inactive, form 1} = complex of Rac1, GDP
PMID: 15225553

Reaction 22
Equation: JNK2 (MAPK9) -> JNK2 (MAPK9) {active, O-phospho-L-threonine at 183, O4'-phospho-L-tyrosine at 185}
Catalysed by: RAC1/GTP {active, form 1} [plasma membrane]
Activators (+): the process Wnt receptor activity
PMID: 18423204
Next: step 23

Reaction 23
Equation: beta catenin (CTNNB1) -> beta catenin (CTNNB1) {O-phospho-L-serine at 191}
Takes place in: cytoplasm
Catalysed by: JNK2 (MAPK9) {active, O-phospho-L-threonine at 183, O4'-phospho-L-tyrosine at 185}
PMID: 18423204
Next: step 24

Reaction 24: Transport with reaction
Equation: beta catenin (CTNNB1) {O-phospho-L-serine at 191} [cytoplasm] -> beta catenin (CTNNB1) {active, O-phospho-L-serine at 191} [nucleus]
PMID: 18423204
Next: positive regulation of Wnt receptor signaling pathway

Reaction 25: Transport with reaction
Equation: WAVE2/Nap1/Sra1/AbI1/HSPC300 {inactive} [cytoplasm] -> WAVE2/Nap1/Sra1/AbI1/HSPC300 {active} [plasma membrane]
Catalysed by: PI-3-4-5-P3 [plasma membrane] | RAC1/GTP {active, form 1} [plasma membrane] | IRSP53 (BAIAP2) [plasma membrane]
Where:
  WAVE2/Nap1/Sra1/AbI1/HSPC300 {inactive} = complex of WAVE2 (WASF2) {active}, Nap1 (NCKAP1), HSPC300 (BRK1), Sra1 (CYFIP2), ABI1
  WAVE2/Nap1/Sra1/AbI1/HSPC300 {active} = complex of WAVE2 (WASF2) {active}, Nap1 (NCKAP1), HSPC300 (BRK1), Sra1 (CYFIP2), ABI1
PMID: 14765121, 19158278, 18198193, 17164293, 19363480, 16702231
Next: step 26

Reaction 26
Equation: Arp2/3 complex -> Arp2/3 complex {active}
Catalysed by: WAVE2/Nap1/Sra1/AbI1/HSPC300 {active} [plasma membrane]
Where:
  Arp2/3 complex = complex of ARPC5, ARPC3, ARPC4, ARP2 (ACTR2), ARPC1B, ARP3 (ACTR3), ARPC2
  Arp2/3 complex {active} = complex of ARPC5, ARPC3, ARPC4, ARP2 (ACTR2), ARPC1B, ARP3 (ACTR3), ARPC2
PMID: 19158278, 17164293, 17682062
Next: lamellipodium assembly

Reaction 27: Transport with reaction
Equation: WAVE1/Sra1/Nap1/HSPC300/ABI2 {inactive} [cytoplasm] -> WAVE1/Sra1/Nap1/HSPC300/ABI2 {active} [plasma membrane]
Catalysed by: RAC1/GTP {active, form 1} [plasma membrane] | PI-3-4-5-P3 [plasma membrane]
Where:
  WAVE1/Sra1/Nap1/HSPC300/ABI2 {inactive} = complex of ABI2, Nap1 (NCKAP1), HSPC300 (BRK1), WAVE1 (WASF1) {inactive}, Sra1 (CYFIP2)
  WAVE1/Sra1/Nap1/HSPC300/ABI2 {active} = complex of ABI2, Nap1 (NCKAP1), HSPC300 (BRK1), WAVE1 (WASF1) {inactive}, Sra1 (CYFIP2)
PMID: 19917258, 12181570
Next: step 28

Reaction 28
Equation: Arp2/3 complex -> Arp2/3 complex {active}
Catalysed by: WAVE1/Sra1/Nap1/HSPC300/ABI2 {active} [plasma membrane]
PMID: 19917258, 12181570
Next: lamellipodium assembly

Reaction 29: Complex assembly
Equation: RAC1/GTP {active, form 1} [plasma membrane] + NOX1/NOXA1/NOXO1 -> RAC1/GTP/NOX1/NOXA1/NOXO1
Where:
  NOX1/NOXA1/NOXO1 = complex of NOX1, NOXA1, NOXO1
  RAC1/GTP/NOX1/NOXA1/NOXO1 = complex of Rac1, NOXO1, NOXA1, NOX1 {active}, GTP
PMID: 16636067, 16762923
Next: positive regulation of NAD(P)H oxidase activity

Reaction 30
Equation: PIP5K1A -> PIP5K1A {active}
Catalysed by: RAC1/GTP {active, form 1} [plasma membrane]
PMID: 14681219, 7629060, 10679324
Next: actin filament polymerization

Reaction 31
Equation: p190B (ARHGAP5) -> p190B (ARHGAP5) {active} [plasma membrane]
Catalysed by: RAC1/GTP {active, form 1} [plasma membrane]
PMID: 18948007, 16542153
Next: step 32

Reaction 32
Negative regulators: p190B (ARHGAP5) {active} [plasma membrane]
PMID: 18948007, 16542153

Reaction 33: Complex assembly
Equation: RAC1/GTP {active, form 1} [plasma membrane] + IQGAP1 -> RAC1/GTP/IQGAP1 {active} [plasma membrane]
Where:
  RAC1/GTP/IQGAP1 {active} = complex of Rac1, IQGAP1, GTP
PMID: 8798539
Next: step 34

Reaction 34
Equation: E-cadherin/Ca2+/beta catenin/alpha catenin [cell-cell junction] + IQGAP1 -> E-cadherin/beta catenin/IQGAP1 [plasma membrane] + Ca2+ + alpha catenin (CTNNA1) [cytoplasm]
Negative regulators: RAC1/GTP/IQGAP1 {active} [plasma membrane]
Where:
  E-cadherin/Ca2+/beta catenin/alpha catenin = complex of E-cadherin (CDH1), Ca2+, alpha catenin (CTNNA1), beta catenin (CTNNB1)
  E-cadherin/beta catenin/IQGAP1 = complex of E-cadherin (CDH1), beta catenin (CTNNB1), IQGAP1
PMID: 10473551, 9694656

Reaction 35
Equation: IQGAP3 -> IQGAP3 {active}
Catalysed by: RAC1/GTP {active, form 1} [plasma membrane]
PMID: 17244649
Next: neuron projection development

Reaction 36
Equation: PAK2 -> PAK2 {active, O-phospho-L-serine}
Catalysed by: RAC1/GTP {active, form 1} [plasma membrane]
PMID: 18319301, 9535855, 7744004

Reaction 37: Transport with reaction
Equation: STAT5A (dimer)-active [cytoplasm] -> STAT5A (dimer)-active {active} [nucleus]
Catalysed by: MgcRacGAP (RACGAP1) {active} | RAC1/GTP {active, form 1} [plasma membrane]
Where:
  STAT5A (dimer)-active = complex of 2 STAT5A
  STAT5A (dimer)-active {active} = complex of 2 STAT5A
PMID: 17178910

Reaction 38
Equation: PIP5K1B -> PIP5K1B {active}
Catalysed by: RAC1/GTP {active, form 1} [plasma membrane]
PMID: 14681219, 7629060, 10679324

Reaction 39: Transport with reaction
Equation: STAT3 (dimer) [cytoplasm] -> STAT3 (dimer) {active, form 5} [nucleus]
Catalysed by: RAC1/GTP {active, form 1} [plasma membrane] | MgcRacGAP (RACGAP1) {active}
Where:
  STAT3 (dimer) = complex of 2 STAT3
  STAT3 (dimer) {active, form 5} = complex of 2 STAT3
PMID: 17178910, 11021801

Reaction 40
Equation: PLC beta 2 (PLCB2) -> PLC beta 2 (PLCB2) {active}
Catalysed by: RAC1/GTP {active, form 1} [plasma membrane]
PMID: 17115053, 12657629, 9799233

Reaction 41
Equation: PIP5K1C -> PIP5K1C {active}
Catalysed by: RAC1/GTP {active, form 1} [plasma membrane]
PMID: 14681219, 7629060

Members (54): ABI1, ABI2, ACTR2, ACTR3, ARHGAP5, ARHGDIA, ARPC1B, ARPC2, ARPC3, ARPC4, ARPC5, ATF2, BAIAP2, BCAR1, BRK1, CDH1, CFL1, CRK, CTNNA1, CTNNB1, CYBA, CYBB, CYFIP2, IQGAP1, IQGAP3, JUN, LIMK1, MAP2K3, MAP2K4, MAP2K6, MAP2K7, MAP3K1, MAP3K11, MAPK14, MAPK8, MAPK9, NCF1, NCF2, NCKAP1, NOX1, NOXA1, NOXO1, PAK1, PAK2, PIP5K1A, PIP5K1B, PIP5K1C, PLCB2, RAC1, RACGAP1, STAT3, STAT5A, WASF1, WASF2